Reaction: 2-aminophenoxazin-3-one + a reduced two electron carrier = 2 6-iminocyclohexa-2,4-dienone + Acceptor
Not balanced or not checked.
Compounds:
- 2-aminophenoxazin-3-one (MNXM2601; chebi:17293), C12H8N2O2, charge 0, SMILES NC1=CC2=NC3=CC=CC=C3OC2=CC1=O
- a reduced two electron carrier (MNXM36; metacycM:Donor-H2), H4*, charge 0, SMILES [H][*]([H])([H])[H]
- 6-iminocyclohexa-2,4-dienone (MNXM2793; chebi:55409), C6H5NO, charge 0, SMILES N=C1C=CC=CC1=O
- Acceptor (MNXM8975; keggC:C00028)

The same reaction in each source database:
- ModelSEED: 2 1,2-Benzoquinone monoimine + Acceptor = Isophenoxazine + Donor-H2

Names: RXN-13160.c

Source identifiers: ModelSEED rxn23429
MetaNetX MNXR176607
